Lcor (MGI:MGI:2443930)
Organism: Mus musculus
Type: Gene Ontology causal activity model

Annotated activities:
- Lcor has chromatin binding; input Gh [PMID 17392792]
- Lcor acts causally upstream of or within negative regulation of transcription by RNA polymerase II [PMID 17392792]
- Lcor acts causally upstream of or within regulation of transcription by RNA polymerase II [PMID 12560079]
- Lcor acts causally upstream of or within transcription by RNA polymerase II [PMID 12560079]
- Lcor acts causally upstream of or within negative regulation of transcription by RNA polymerase II (input Gh) [PMID 17392792]
- Lcor has protein binding; input Kdm1a [PMID 17392792]